Pathway figure: Pathway for utilization of urea as an N source by P. putida
Paper: Metabolic potential of the organic-solvent tolerant Pseudomonas putida DOT-T1E deduced from its annotated genome. Zulema Udaondo, et al. Microb Biotechnol. 2013 Sep;6(5):598-611. PMC3918161, F4

Caption: Pathway for utilization of urea as an N source by P. putida. The genes that encoded the enzymes of these two pathways were identified based on blast analysis and comparison to proteins that carry out the indicated reactions.
